SNARE complex (Stx7, Stx8, Vamp8, Vti1b)
Organism: Mus musculus
Source: CORUM 5.0

Subunits:
Stx7
Stx8
Vamp8
Vti1b